Chchd10 (MGI:MGI:2143558)
GO-CAM causal activity model. Organism: Mus musculus.

Other statements:
- Chchd10 (located in mitochondrion) [direct assay: PMID 14551195]